Organism: Homo sapiens
Category: Metabolic

Compounds and other labels in the diagram
Amino acids; Protein

Pathway: Zagotenemab Drug Metabolism (SMP0130358)